Cascade Blue
Homo sapiens, Comparative Toxicogenomics Database, MeSH C066850

Interactions in context:
- Bleomycin inhibits the reaction [SLCO2B1 protein results in increased uptake of Cascade Blue] (PMID 30863990)
- Capecitabine inhibits the reaction [SLCO2B1 protein results in increased uptake of Cascade Blue] (PMID 30863990)
- Docetaxel inhibits the reaction [SLCO2B1 protein results in increased uptake of Cascade Blue] (PMID 30863990)
- Etoposide inhibits the reaction [SLCO2B1 protein results in increased uptake of Cascade Blue] (PMID 30863990)
- Irinotecan inhibits the reaction [SLCO2B1 protein results in increased uptake of Cascade Blue] (PMID 30863990)
- Methotrexate inhibits the reaction [SLCO2B1 protein results in increased uptake of Cascade Blue] (PMID 30863990)
- SLCO2B1 protein results in increased uptake of Cascade Blue (PMID 30863990)
- Tamoxifen inhibits the reaction [SLCO2B1 protein results in increased uptake of Cascade Blue] (PMID 30863990)
- Teniposide inhibits the reaction [SLCO2B1 protein results in increased uptake of Cascade Blue] (PMID 30863990)
- Thiotepa inhibits the reaction [SLCO2B1 protein results in increased uptake of Cascade Blue] (PMID 30863990)
